Equation: (R)-2-(carboxymethyl)-5-oxo-2,5-dihydro-2-furoate + H(+) = (4,5-dihydro-5-oxofuran-2-yl)-acetate + CO2
Left side:
- (R)-2-(carboxymethyl)-5-oxo-2,5-dihydro-2-furoate [(R)-2-(carboxylatomethyl)-5-oxo-2,5-dihydro-2-furoate]: CHEBI:58771; formula C7H4O6, charge -2; SMILES O=C([O-])C[C@]1(C(=O)[O-])C=CC(=O)O1
- H(+) [hydron]: CHEBI:15378; formula H, charge 1; SMILES [H+]
Right side:
- (4,5-dihydro-5-oxofuran-2-yl)-acetate [5-oxo-4,5-dihydro-2-furylacetate]: CHEBI:58425; formula C6H5O4, charge -1; SMILES O=C([O-])CC1=CCC(=O)O1
- CO2 [carbon dioxide]: CHEBI:16526; formula CO2, charge 0; SMILES O=C=O
Reaction SMILES (left to right): O=C([O-])C[C@]1(C(=O)[O-])C=CC(=O)O1.[H+]>>O=C([O-])CC1=CCC(=O)O1.O=C=O
Status: approved, chemically balanced.

Enzymes curated in Swiss-Prot (3 proteins, 3 organisms):
- Pseudomonas putida (Arthrobacter siderocapsulatus): (P00881; physiological direction left-to-right; experimental; PMID:454663)
- Rhodococcus jostii (strain RHA1): pcaL (C0HMM1; physiological direction left-to-right; experimental; PMID:25558786)
- Acinetobacter baylyi (strain ATCC 33305 / BD413 / ADP1): pcaC (P20370; physiological direction left-to-right; by similarity)

Literature: PMID:5330966, PMID:8905091

Enzyme classification: EC 4.1.1.44, 4-carboxymuconolactone decarboxylase
Gene Ontology function: GO:0047575 4-carboxymuconolactone decarboxylase activity
Cross-references: MetaCyc 4-CARBOXYMUCONOLACTONE-DECARBOXYLASE-RXN; KEGG R03470
Rhea entry RHEA:23348.
